small subunit ribosomal protein S23e
KEGG ortholog K02973
Symbol: RP-S23e, RPS23

Pathways:
Ribosome (map03010)
Coronavirus disease - COVID-19 (map05171)

Diseases:
Brachycephaly, trichomegaly, and developmental delay (H02637)

Functional classification:
KEGG Orthology (KO) > Brite Hierarchies > Protein families: genetic information processing > Ribosome
Ribosome > Ribosomal proteins > Eukaryotes > Small subunit
Ribosomal proteins [br01610.html] > Ribosomal proteins in prokaryotes and eukaryotes

Genes in model organisms:
Homo sapiens (human): RPS23
Mus musculus (house mouse): Rps23, Gm8618, Gm9372
Drosophila melanogaster (fruit fly): RpS23
Caenorhabditis elegans (nematode): rps-23
Saccharomyces cerevisiae (budding yeast): RPS23A, RPS23B
Arabidopsis thaliana (thale cress): AT3G09680, AT5G02960
Rattus norvegicus (rat): 102547034, Rps23, Rps23l1, Rps23-ps11
Danio rerio (zebrafish): rps23
Schizosaccharomyces pombe (fission yeast): rps2302, rps23
Oryza sativa japonica (Japanese rice): P0506B12.5, 4334580, 4348383, P0506B12.6

Cross-references:
COG: COG0048
GO: 0022627

References:
Spahn CM et al. Domain movements of elongation factor eEF2 and the eukaryotic 80S ribosome facilitate tRNA translocation. EMBO J 23:1008-19 (2004) doi:10.1038/sj.emboj.7600102
